Reactions and enzymes of one metabolic pathway
- dolichyl-phosphate beta-glucosyltransferase (EC 2.4.1.117) [Homo sapiens ALG5; Mus musculus Alg5; Saccharomyces cerevisiae S288C ALG5]: UDP-alpha-D-glucose + dolichyl phosphate = UDP + dolichyl beta-D-glucosyl phosphate
   note: natural substrates
   ids: KEGG R01005; MetaCyc 2.4.1.117-RXN; SABIO-RK 1297; BRENDA BR44147
- undecaprenyl-phosphate mannosyltransferase (EC 2.4.1.54); dolichyl-phosphate beta-D-mannosyltransferase (EC 2.4.1.83) [Homo sapiens DPM1; Mus musculus Dpm1; Saccharomyces cerevisiae S288C DPM1; Arabidopsis thaliana DPMS1]: GDP-alpha-D-mannose + dolichyl phosphate = GDP + dolichyl beta-D-mannosyl phosphate
   note: natural substrates
   ids: KEGG R01009; MetaCyc 2.4.1.83-RXN; SABIO-RK 1301; BRENDA BR44254
-  (EC 2.4.1); chitobiosyldiphosphodolichol beta-mannosyltransferase (EC 2.4.1.142) [Homo sapiens ALG1; Mus musculus Alg1; Saccharomyces cerevisiae S288C ALG1]: GDP-alpha-D-mannose + N-acetyl-beta-D-glucosaminyl-(1->4)-N-acetyl-alpha-D-glucosaminyl-diphosphodolichol = GDP + beta-D-mannosyl-(1->4)-N-acetyl-beta-D-glucosaminyl-(1->4)-N-acetyl-alpha-D-glucosaminyl-diphosphodolichol
   note: natural substrates, polymer
   ids: KEGG R04331,R04502,R05972; MetaCyc 2.4.1.142-RXN; BRENDA BR47411
- GDP-Man:Man1GlcNAc2-PP-dolichol alpha-1,3-mannosyltransferase (EC 2.4.1.132) [Homo sapiens ALG2; Mus musculus Alg2; Saccharomyces cerevisiae S288C ALG2]: GDP-alpha-D-mannose + beta-D-Man-(1rarr4)-beta-D-GlcNAc-(1rarr4)-alpha-D-GlcNAc-diphosphodolichol = alpha-D-Man-(1rarr3)-beta-D-Man-(1rarr4)-beta-D-GlcNAc-(1rarr4)-alpha-D-GlcNAc-diphosphodolichol + GDP + H+
   note: natural substrates, polymer
   ids: MetaCyc RXN-5462
- GDP-Man:Man2GlcNAc2-PP-dolichol alpha-1,6-mannosyltransferase (EC 2.4.1.257) [Homo sapiens ALG2; Mus musculus Alg2; Saccharomyces cerevisiae S288C ALG2]: alpha-D-Man-(1rarr3)-beta-D-Man-(1rarr4)-beta-D-GlcNAc-(1rarr4)-alpha-D-GlcNAc-diphosphodolichol + GDP-alpha-D-mannose = alpha-D-Man-(1rarr3)-[alpha-D-Man-(1rarr6)]-alpha-D-Man-(1rarr4)-beta-D-GlcNAc-(1rarr4)-alpha-D-GlcNAc-diphosphodolichol + H+ + GDP
   note: natural substrates, polymer
   ids: MetaCyc RXN-5463
- GDP-Man:Man3GlcNAc2-PP-dolichol alpha-1,2-mannosyltransferase (EC 2.4.1.131) [Homo sapiens ALG11; Mus musculus Alg11; Saccharomyces cerevisiae S288C ALG11; Arabidopsis thaliana ALG11]: GDP-alpha-D-mannose + alpha-D-Man-(1rarr3)-[alpha-D-Man-(1rarr6)]-alpha-D-Man-(1rarr4)-beta-D-GlcNAc-(1rarr4)-alpha-D-GlcNAc-diphosphodolichol = alpha-D-Man-(1rarr2)-alpha-D-Man-(1rarr2)-alpha-D-Man-(1rarr3)-[alpha-D-Man-(1rarr6)]-beta-D-Man-(1rarr4)-beta-D-GlcNAc-(1rarr4)-alpha-D-GlcNAc-diphosphodolichol + GDP + H+
   note: natural substrates, polymer
   ids: MetaCyc RXN-5464
- N-acetylglucosaminyldiphosphodolichol N-acetylglucosaminyltransferase (EC 2.4.1.141) [Homo sapiens ALG13; Mus musculus Alg13; Saccharomyces cerevisiae S288C ALG13]: UDP-N-acetyl-alpha-D-glucosamine + N-acetyl-alpha-D-glucosaminyl-diphosphodolichol = UDP + N-acetyl-beta-D-glucosaminyl-(1->4)-N-acetyl-alpha-D-glucosaminyl-diphosphodolichol
   note: natural substrates, polymer
   ids: KEGG R04494,R05970; MetaCyc 2.4.1.141-RXN; BRENDA BR47648
- UDP-N-acetylglucosamine-dolichyl-phosphate N-acetylglucosaminephosphotransferase (EC 2.7.8.15) [Homo sapiens DPAGT1; Mus musculus Dpagt1; Saccharomyces cerevisiae S288C ALG7]: UDP-N-acetyl-alpha-D-glucosamine + dolichyl phosphate = UMP + N-acetyl-alpha-D-glucosaminyl-diphosphodolichol
   note: natural substrates, polymer
   ids: KEGG R01007,R05969; MetaCyc 2.7.8.15-RXN; BRENDA BR48090
- dolichyl-diphosphooligosaccharide-protein glycotransferase (EC 2.4.99.18) [Homo sapiens STT3A, STT3B; Mus musculus Stt3a, Stt3b; Saccharomyces cerevisiae S288C STT3; Arabidopsis thaliana STT3A, STT3B]: alpha-D-Glc-(1rarr2)-alpha-D-Glc-(1rarr3)-alpha-D-Glc-(1rarr3)-alpha-D-Man-(1rarr2)-alpha-D-Man-(1rarr2)-alpha-D-Man-(1rarr3)-[alpha-D-Man-(1rarr2)-alpha-D-Man-(1rarr3)-[alpha-D-Man-(1rarr2)-alpha-D-Man-(1rarr6)]-alpha-D-Man-(1rarr6)]-beta-D-Man-(1rarr4)-beta-D-GlcNAc-(1rarr4)-alpha-D-GlcNAc-diphosphodolichol + [protein]-L-asparagine = dolichyl diphosphate + Glc3Man9(GlcNAc)2-[protein] + H+
   note: natural substrates, polymer, protein
   ids: MetaCyc 2.4.1.119-RXN
- no enzyme assigned: dolichyl beta-D-glucosyl phosphate = dolichyl beta-D-glucosyl phosphate
   note: natural substrates, polymer
   ids: MetaCyc RXN-16593
- dolichyl-P-Glc:Man9GlcNAc2-PP-dolichol alpha-1,3-glucosyltransferase (EC 2.4.1.267) [Homo sapiens ALG6; Mus musculus Alg6; Saccharomyces cerevisiae S288C ALG6; Arabidopsis thaliana At5g38460]: dolichyl beta-D-glucosyl phosphate + alpha-D-Man-(1rarr2)-alpha-D-Man-(1rarr2)-alpha-D-Man-(1rarr3)-[alpha-D-Man-(1rarr2)-alpha-D-Man-(1rarr3)-[alpha-D-Man-(1rarr2)-alpha-D-Man-(1rarr6)]-alpha-D-Man-(1rarr6)]-beta-D-Man-(1rarr4)-beta-D-GlcNAc-(1rarr4)-alpha-D-GlcNAc-diphosphodolichol = alpha-D-Glc-(1rarr3)-alpha-D-Man-(1rarr2)-alpha-D-Man-(1rarr2)-alpha-D-Man-(1rarr3)-[alpha-D-Man-(1rarr2)-alpha-D-Man-(1rarr3)-[alpha-D-Man-(1rarr2)-alpha-D-Man-(1rarr6)]-alpha-D-Man-(1rarr6)]-beta-D-Man-(1rarr4)-beta-D-GlcNAc-(1rarr4)-alpha-D-GlcNAc-diphosphodolichol + dolichyl phosphate + H+
   note: natural substrates, polymer
   ids: MetaCyc RXN-5470
- dolichyl-P-Glc:Glc1Man9GlcNAc2-PP-dolichol alpha-1,3-glucosyltransferase (EC 2.4.1.265) [Homo sapiens ALG8; Mus musculus Alg8; Saccharomyces cerevisiae S288C ALG8; Arabidopsis thaliana At2g44660]: dolichyl beta-D-glucosyl phosphate + alpha-D-Glc-(1rarr3)-alpha-D-Man-(1rarr2)-alpha-D-Man-(1rarr2)-alpha-D-Man-(1rarr3)-[alpha-D-Man-(1rarr2)-alpha-D-Man-(1rarr3)-[alpha-D-Man-(1rarr2)-alpha-D-Man-(1rarr6)]-alpha-D-Man-(1rarr6)]-beta-D-Man-(1rarr4)-beta-D-GlcNAc-(1rarr4)-alpha-D-GlcNAc-diphosphodolichol = alpha-D-Glc-(1rarr3)-alpha-D-Glc-(1rarr3)-alpha-D-Man-(1rarr2)-alpha-D-Man-(1rarr2)-alpha-D-Man-(1rarr3)-[alpha-D-Man-(1rarr2)-alpha-D-Man-(1rarr3)-[alpha-D-Man-(1rarr2)-alpha-D-Man-(1rarr6)]-alpha-D-Man-(1rarr6)]-beta-D-Man-(1rarr4)-beta-D-GlcNAc-(1rarr4)-alpha-D-GlcNAc-diphosphodolichol + dolichyl phosphate + H+
   note: natural substrates, polymer
   ids: MetaCyc RXN-5471
- dolichyl-P-Glc:Glc2Man9GlcNAc2-PP-dolichol alpha-1,2-glucosyltransferase (EC 2.4.1.256) [Homo sapiens ALG10, ALG10B; Mus musculus Alg10b; Saccharomyces cerevisiae S288C DIE2; Arabidopsis thaliana ALG10]: dolichyl beta-D-glucosyl phosphate + alpha-D-Glc-(1rarr3)-alpha-D-Glc-(1rarr3)-alpha-D-Man-(1rarr2)-alpha-D-Man-(1rarr2)-alpha-D-Man-(1rarr3)-[alpha-D-Man-(1rarr2)-alpha-D-Man-(1rarr3)-[alpha-D-Man-(1rarr2)-alpha-D-Man-(1rarr6)]-alpha-D-Man-(1rarr6)]-beta-D-Man-(1rarr4)-beta-D-GlcNAc-(1rarr4)-alpha-D-GlcNAc-diphosphodolichol = alpha-D-Glc-(1rarr2)-alpha-D-Glc-(1rarr3)-alpha-D-Glc-(1rarr3)-alpha-D-Man-(1rarr2)-alpha-D-Man-(1rarr2)-alpha-D-Man-(1rarr3)-[alpha-D-Man-(1rarr2)-alpha-D-Man-(1rarr3)-[alpha-D-Man-(1rarr2)-alpha-D-Man-(1rarr6)]-alpha-D-Man-(1rarr6)]-beta-D-Man-(1rarr4)-beta-D-GlcNAc-(1rarr4)-alpha-D-GlcNAc-diphosphodolichol + dolichyl phosphate + H+
   note: natural substrates, polymer
   ids: MetaCyc RXN-5472
- no enzyme assigned: dolichyl beta-D-mannosyl phosphate = dolichyl beta-D-mannosyl phosphate
   note: natural substrates, polymer
   ids: MetaCyc RXN-16594
- dolichyl-P-Man:Man5GlcNAc2-PP-dolichol alpha-1,3-mannosyltransferase (EC 2.4.1.258) [Homo sapiens ALG3; Mus musculus Alg3; Saccharomyces cerevisiae S288C ALG3; Arabidopsis thaliana ALG3]: dolichyl beta-D-mannosyl phosphate + alpha-D-Man-(1rarr2)-alpha-D-Man-(1rarr2)-alpha-D-Man-(1rarr3)-[alpha-D-Man-(1rarr6)]-beta-D-Man-(1rarr4)-beta-D-GlcNAc-(1rarr4)-alpha-D-GlcNAc-diphosphodolichol = alpha-D-Man-(1rarr2)-alpha-D-Man-(1rarr2)-alpha-D-Man-(1rarr3)-[alpha-D-Man-(1rarr3)-alpha-D-Man-(1rarr6)]-beta-D-Man-(1rarr4)-beta-D-GlcNAc-(1rarr4)-alpha-D-GlcNAc-diphosphodolichol + dolichyl phosphate + H+
   note: natural substrates, polymer
   ids: MetaCyc RXN-5466
- dolichyl-P-Man:Man6GlcNAc2-PP-dolichol alpha-1,2-mannosyltransferase (EC 2.4.1.259) [Homo sapiens ALG9; Mus musculus Alg9; Saccharomyces cerevisiae S288C ALG9; Arabidopsis thaliana ALG9]: dolichyl beta-D-mannosyl phosphate + alpha-D-Man-(1rarr2)-alpha-D-Man-(1rarr2)-alpha-D-Man-(1rarr3)-[alpha-D-Man-(1rarr3)-alpha-D-Man-(1rarr6)]-beta-D-Man-(1rarr4)-beta-D-GlcNAc-(1rarr4)-alpha-D-GlcNAc-diphosphodolichol = alpha-D-Man-(1rarr2)-alpha-D-Man-(1rarr2)-alpha-D-Man-(1rarr3)-[alpha-D-Man-(1rarr2)-alpha-D-Man-(1rarr3)-alpha-D-Man-(1rarr6)]-beta-D-Man-(1rarr4)-beta-D-GlcNAc-(1rarr4)-alpha-D-GlcNAc-diphosphodolichol + dolichyl phosphate + H+
   note: natural substrates, polymer
   ids: MetaCyc RXN-5467
- dolichyl-P-Man:Man7GlcNAc2-PP-dolichol alpha-1,6-mannosyltransferase (EC 2.4.1.260) [Homo sapiens ALG12; Mus musculus Alg12; Saccharomyces cerevisiae S288C ALG12; Arabidopsis thaliana ALG12]: dolichyl beta-D-mannosyl phosphate + alpha-D-Man-(1rarr2)-alpha-D-Man-(1rarr2)-alpha-D-Man-(1rarr3)-[alpha-D-Man-(1rarr2)-alpha-D-Man-(1rarr3)-alpha-D-Man-(1rarr6)]-beta-D-Man-(1rarr4)-beta-D-GlcNAc-(1rarr4)-alpha-D-GlcNAc-diphosphodolichol = alpha-D-Man-a-(1rarr2)-alpha-D-Man-(1rarr2)-alpha-D-Man-(1rarr3)-[alpha-D-Man-(1rarr2)-alpha-D-Man-(1rarr3)-[alpha-D-Man-(1rarr6)]-alpha-D-Man-(1rarr6)]-beta-D-Man-(1rarr4)-beta-D-GlcNAc-(1rarr4)-alpha-D-GlcNAc-diphosphodolichol + dolichyl phosphate + H+
   note: natural substrates, polymer
   ids: MetaCyc RXN-5468
- dolichyl-P-Man:Man8GlcNAc2-PP-dolichol alpha-1,2-mannosyltransferase (EC 2.4.1.261) [Homo sapiens ALG9; Mus musculus Alg9; Saccharomyces cerevisiae S288C ALG9; Arabidopsis thaliana ALG9]: dolichyl beta-D-mannosyl phosphate + alpha-D-Man-a-(1rarr2)-alpha-D-Man-(1rarr2)-alpha-D-Man-(1rarr3)-[alpha-D-Man-(1rarr2)-alpha-D-Man-(1rarr3)-[alpha-D-Man-(1rarr6)]-alpha-D-Man-(1rarr6)]-beta-D-Man-(1rarr4)-beta-D-GlcNAc-(1rarr4)-alpha-D-GlcNAc-diphosphodolichol = alpha-D-Man-(1rarr2)-alpha-D-Man-(1rarr2)-alpha-D-Man-(1rarr3)-[alpha-D-Man-(1rarr2)-alpha-D-Man-(1rarr3)-[alpha-D-Man-(1rarr2)-alpha-D-Man-(1rarr6)]-alpha-D-Man-(1rarr6)]-beta-D-Man-(1rarr4)-beta-D-GlcNAc-(1rarr4)-alpha-D-GlcNAc-diphosphodolichol + dolichyl phosphate + H+
   note: natural substrates, polymer
   ids: MetaCyc RXN-5469
- no enzyme assigned: alpha-D-Man-(1rarr2)-alpha-D-Man-(1rarr2)-alpha-D-Man-(1rarr3)-[alpha-D-Man-(1rarr6)]-beta-D-Man-(1rarr4)-beta-D-GlcNAc-(1rarr4)-alpha-D-GlcNAc-diphosphodolichol = alpha-D-Man-(1rarr2)-alpha-D-Man-(1rarr2)-alpha-D-Man-(1rarr3)-[alpha-D-Man-(1rarr6)]-beta-D-Man-(1rarr4)-beta-D-GlcNAc-(1rarr4)-alpha-D-GlcNAc-diphosphodolichol
   note: natural substrates, polymer
   ids: MetaCyc RXN-16592
Gene names in square brackets are Swiss-Prot proteins with that EC number.

Pathway: protein N-glycosylation initial phase (eukaryotic) (MetaCyc pathway; reactions matched in BKMS-react)